Glutamate metabolism in Escherichia coli O157:H7 str. Sakai
Subsystem of iECs_1301, a genome-scale metabolic model of Escherichia coli O157:H7 str. Sakai. It holds 1 reaction and 2 genes.

1. Glutamate synthase (NADPH) (GLUSy), EC 1.4.1.13
   2-Oxoglutarate + L-Glutamine + H+ + NADPH => 2 L-Glutamate + NADP+  (cytosol)
   Genes: ECs4091 and ECs4092

Genes: ECs4091, ECs4092